Reaction: UDP (MNXM1102128) + galactosyl-(glucosyl)2-(heptosyl)3-Kdo2-lipid A-bisphosphate (E. coli) (MNXM1371604) + H(+) (MNXM1) = UDP-alpha-D-glucose (MNXM1364019) + galactosyl-(1->6)-glucosyl-(1->3)-(heptosyl)3-Kdo2-lipid A-bisphosphate (E. coli) (MNXM1372554)
Mass and charge balanced.
Compounds:
- UDP (MNXM1102128; chebi:58223), C9H11N2O12P2, charge -3, SMILES O=C1C=CN([C@@H]2O[C@H](COP(=O)([O-])OP(=O)([O-])[O-])[C@@H](O)[C@H]2O)C(=O)N1
- galactosyl-(glucosyl)2-(heptosyl)3-Kdo2-lipid A-bisphosphate (E. coli) (MNXM1371604; metacycM:CPD0-937), C149H260N2O78P4, charge -10, SMILES CCCCCCCCCCCCCC(=O)O[C@H](CCCCCCCCCCC)CC(=O)O[C@@H]1[C@@H](NC(=O)C[C@@H](CCCCCCCCCCC)OC(=O)CCCCCCCCCCC)[C@H](OC[C@H]2O[C@H](OP(=O)([O-])[O-])[C@H](NC(=O)C[C@H](O)CCCCCCCCCCC)[C@@H](OC(=O)C[C@H](O)CCCCCCCCCCC)[C@@H]2O)O[C@H](CO[C@]2(C(=O)[O-])C[C@@H](O[C@]3(C(=O)[O-])C[C@@H](O)[C@@H](O)[C@@H]([C@H](O)CO)O3)[C@@H](O[C@H]3O[C@H]([C@@H](O)CO)[C@@H](OP(=O)([O-])[O-])[C@H](O[C@H]4O[C@H]([C@H](O)CO[C@H]5O[C@H]([C@@H](O)CO)[C@@H](O)[C@H](O)[C@@H]5O)[C@@H](OP(=O)([O-])[O-])[C@H](O[C@H]5O[C@H](CO[C@H]6O[C@H](CO)[C@H](O)[C@H](O)[C@H]6O)[C@@H](O)[C@H](O[C@H]6O[C@H](CO)[C@@H](O)[C@H](O)[C@H]6O)[C@H]5O)[C@@H]4O)[C@@H]3O)[C@@H]([C@H](O)CO)O2)[C@H]1OP(=O)([O-])[O-]
- H(+) (MNXM1; mnx:PROTON), H, charge 1, SMILES [H+]
- UDP-alpha-D-glucose (MNXM1364019; chebi:58885), C15H22N2O17P2, charge -2, SMILES O=C1C=CN([C@@H]2O[C@H](COP(=O)([O-])OP(=O)([O-])O[C@H]3O[C@H](CO)[C@@H](O)[C@H](O)[C@H]3O)[C@@H](O)[C@H]2O)C(=O)N1
- galactosyl-(1->6)-glucosyl-(1->3)-(heptosyl)3-Kdo2-lipid A-bisphosphate (E. coli) (MNXM1372554; metacycM:CPD0-936), C143H250N2O73P4, charge -10, SMILES CCCCCCCCCCCCCC(=O)O[C@H](CCCCCCCCCCC)CC(=O)O[C@@H]1[C@@H](NC(=O)C[C@@H](CCCCCCCCCCC)OC(=O)CCCCCCCCCCC)[C@H](OC[C@H]2O[C@H](OP(=O)([O-])[O-])[C@H](NC(=O)C[C@H](O)CCCCCCCCCCC)[C@@H](OC(=O)C[C@H](O)CCCCCCCCCCC)[C@@H]2O)O[C@H](CO[C@]2(C(=O)[O-])C[C@@H](O[C@]3(C(=O)[O-])C[C@@H](O)[C@@H](O)[C@@H]([C@H](O)CO)O3)[C@@H](O[C@H]3O[C@H]([C@@H](O)CO)[C@@H](OP(=O)([O-])[O-])[C@H](O[C@H]4O[C@H]([C@H](O)CO[C@H]5O[C@H]([C@@H](O)CO)[C@@H](O)[C@H](O)[C@@H]5O)[C@@H](OP(=O)([O-])[O-])[C@H](O[C@H]5O[C@H](CO[C@H]6O[C@H](CO)[C@H](O)[C@H](O)[C@H]6O)[C@@H](O)[C@H](O)[C@H]5O)[C@@H]4O)[C@@H]3O)[C@@H]([C@H](O)CO)O2)[C@H]1OP(=O)([O-])[O-]

The same reaction in each source database:
- MetaCyc: UDP-alpha-D-glucose + galactosyl-(1->6)-glucosyl-(1->3)-(heptosyl)3-Kdo2-lipid A-bisphosphate (E. coli) => galactosyl-(glucosyl)2-(heptosyl)3-Kdo2-lipid A-bisphosphate (E. coli) + UDP + H+

Names: lipopolysaccharide glucosyltransferase II
EC numbers: 2.4.1.73 (lipopolysaccharide glucosyltransferase II)
Source identifiers: MetaCyc RXN0-5125
MetaNetX MNXR197681
